STING1
Type: protein
Organism: Homo sapiens
Identifier: Q86WV6
Protein name: Stimulator of interferon genes protein

Curated causal relations that act on it:
2'-3'-cGAMP(2-) (small molecule) up-regulates the activity of STING1 by binding.
  Evidence (PMID 23258413): Cytosolic DNA induces interferons through the production of cyclic guanosine monophosphate-adenosine monophosphate (cyclic GMP-AMP, or cGAMP), which binds to and activates the adaptor protein STING. Through biochemical fractionation and quantitative mass spectrometry, we identified a cGAMP synthase (cGAS), which belongs to the nucleotidyltransferase family.

DDX41 (Probable ATP-dependent RNA helicase DDX41) up-regulates the activity of STING1 by binding.
  Evidence (PMID 25704810; Mus musculus, MEF cell): The kinase and SH3/SH2 interaction domains of BTK bind, respectively, the DEAD-box domain of DDX41 and transmembrane region of STING. BTK phosphorylates DDX41, and its kinase activities are critical for STING-mediated IFN-β production. We show that Tyr364 and Tyr414 of DDX41 are critical for its recognition of AT-rich DNA and binding to STING, and tandem mass spectrometry identifies Tyr414 as the BTK phosphorylation site.

MAVS (Mitochondrial antiviral-signaling protein) up-regulates the activity of STING1 by binding.
  Evidence (PMID 24622840; Homo sapiens): MAVS also interacts with STING that locates at the ER (endoplasmic reticulum), and induces the ubiquitination and dimerization of STING. The activated STING recruits TBK1 and IRF3 and contributes to the phosphorylation of IRF3 mediated by TBK1.

MAP3K7 (Mitogen-activated protein kinase kinase kinase 7) up-regulates the activity of STING1 by phosphorylation at Ser355 (TSAVPSTsTMSQEPE).
  Evidence (PMID 37832545; in vitro): Activated TAK1 directly mediates STING phosphorylation on serine 355, which facilitates its interaction with STING ER exit protein (STEEP) and thereby promotes its oligomerization and translocation to the ERGIC for subsequent activation

TBK1 (Serine/threonine-protein kinase TBK1) up-regulates the activity of STING1 by phosphorylation at Ser358 (VPSTSTMsQEPELLI).
  Evidence (PMID 18818105; Homo sapiens, HEK-293 cell): MITA was phosphorylated by TBK1, which is required for MITA-mediated activation of IRF3. Our results suggest that MITA is a critical mediator of virus-triggered IRF3 activation and IFN expression and further demonstrate the importance of certain mitochondrial proteins in innate antiviral immunity. Consistent with its inability to activate IRF-E, the mutation of S358 to alanine impaired the ability of MITA to interact with TBK1 and to enhance the interaction between TBK1 and IRF3

MUL1 (Mitochondrial ubiquitin ligase activator of NFKB 1) up-regulates the activity of STING1 by ubiquitination at Lys224 (PNIRFLDkLPQQTGD).
  Evidence (PMID 28763789; Homo sapiens): Identification of MUL1 as an essential activator of dsDNA mediated STING dependent pathway. We further report that the mitochondrial E3 ubiquitin protein ligase 1 (MUL1, also known as GIDE/MAPL/MULAN/RNF218) ubiquitinates STING on K224 via K63-linked polyubiquitination, which facilitates optimal STING trafficking and the transcription of host defense genes.

RNF26 (E3 ubiquitin-protein ligase RNF26) up-regulates the activity of STING1 by ubiquitination.
  Evidence (PMID 25254379; Homo sapiens): As a result, knockdown of RNF26 promoted degradation of MITA after viral infection and prevented degradation of IRF3. In addition, RNF26 could not induce polyubiquitination of MITA (K150R) in in vitro ubiquitination assays (XREF_FIG).

TRIM56 (E3 ubiquitin-protein ligase TRIM56) up-regulates the activity of STING1 by ubiquitination.
  Evidence (PMID 21074459; Homo sapiens): In contrast, we found that TRIM56 preferentially promoted K63 linked ubiquitination of the same lysine residue of STING that was important for the dimer formation and TBK1 activation. Specifically, TRIM56 induces STING dimerization during dsDNA triggered signaling to potentiate antiviral responses while RNF5 may induce degradation of mitochondrial STING to suppress RLR induced antiviral responses.The findings that TRIM56 failed to interact with dsDNA and that there was no colocalization between TRIM56 and dsDNA within cells suggest that TRIM56 is unlikely to be a dsDNA sensor, and instead facilitates the STING function by ubiquitination.

Papain-like proteinase (Replicase polyprotein 1ab, Severe acute respiratory syndrome-related coronavirus) down-regulates the activity of STING1 by binding.
  Evidence (PMID 22312431; Homo sapiens): Here we show that human coronavirus (HCoV) NL63 and severe acute respiratory syndrome (SARS) CoV papain-like proteases (PLP) antagonize innate immune signaling mediated by STING (stimulator of interferon genes, also known as MITA/ERIS/MYPS). STING resides in the endoplasmic reticulum and upon activation, forms dimers which assemble with MAVS, TBK-1 and IKKε, leading to IRF-3 activation and subsequent induction of interferon (IFN). We found that expression of the membrane anchored PLP domain from human HCoV-NL63 (PLP2-TM) or SARS-CoV (PLpro-TM) inhibits STING-mediated activation of IRF-3 nuclear translocation and induction of IRF-3 dependent promoters. Both catalytically active and inactive forms of CoV PLPs co-immunoprecipitated with STING

PPM1A (Protein phosphatase 1A) down-regulates the activity of STING1 by dephosphorylation at Ser358 (VPSTSTMsQEPELLI).
  Evidence (PMID 25815785; Homo sapiens): Collectively, our findings suggest that the overexpression of PPM1A antagonizes the STING- and TBK1-induced type I interferon signaling pathway. First, PPM1A directly dephosphorylated STING, likely via its S358 site (Figs. Moreover, our study demonstrates that while TBK1 enhances STING aggregation in a kinase activity-dependent manner, PPM1A suppresses STING aggregation by dephosphorylating both STING and TBK1.

USP21 (Ubiquitin carboxyl-terminal hydrolase 21) down-regulates the activity of STING1 by deubiquitination.
  Evidence (PMID 28254948; Homo sapiens, HeLa cell; done): In this study, we found that USP21 is an important deubiquitinating enzyme for STING and that it negatively regulates the DNA virus-induced production of type I interferons by hydrolyzing K27/63-linked polyubiquitin chain on STING. HSV-1 infection recruited USP21 to STING at late stage by p38-mediated phosphorylation of USP21 at Ser538. I

ULK1 (Serine/threonine-protein kinase ULK1) down-regulates the activity of STING1 by phosphorylation at Ser366 (QEPELLIsGMEKPLP).
  Evidence (PMID 24119841; Homo sapiens): Collectively, our data indicates that cGAS is essential for the activation of AMPK and ULK1 suppression of STING (XREF_FIG) and that cGAMPs are responsible for triggering the dephosphorylation of AMPK T172 and activation of ULK1 which phosphorylates STING on S366 to impede its activity (XREF_FIG). Collectively, our data indicates that cGAS is essential for the activation of AMPK/ULK1 suppression of STING ( xref ) and that cGAMPs are responsible for triggering the dephosphorylation of AMPK T172 and activation of ULK1 which phosphorylates STING on S366 to impede its activity ( xref ).

RNF5 (E3 ubiquitin-protein ligase RNF5) destabilizes STING1 by ubiquitination at Lys150 (EISAVCEkGNFNVAH).
  Evidence (PMID 19285439; Homo sapiens, HEK-293 cell): The ubiquitin ligase RNF5 regulates antiviral responses by mediating degradation of the adaptor protein MITA. RNF5 targeted MITA at Lys150 for ubiquitination and degradation after viral infection.

TRIM7 (E3 ubiquitin-protein ligase TRIM7) destabilizes STING1 by ubiquitination.
  Evidence (PMID 32126128; Homo sapiens): RNF90 promoted K48-linked ubiquitination of MITA and its proteasome-dependent degradation. Finally, in vitro ubiquitination assays suggested that RNF90 promoted the ubiquitination of MITA directly (Fig 5E and 5F).